Complex: Cask-Mint-Veli tripartite complex
Organism: Rattus norvegicus
Source: CORUM 5.0

Subunits:
1. Apba1
2. Cask
3. Lin7a